NDUFAF7: pathway-derived functional interactions
Reactome functional interaction network. Organism: Homo sapiens.

NDUFAF7 is acted on by [activation] DMAC1, DMAC2, LYRM2, NDUFAF8, PYURF.
NDUFAF7 is functionally linked, without direction, to [same complex, shared input] ACAD9, COA1, ECSIT, MT-ND1, MT-ND2, MT-ND3, MT-ND4, MT-ND5, MT-ND6, NDUFA1, NDUFA10, NDUFA11, NDUFA12, NDUFA13, NDUFA2, NDUFA3, NDUFA5, NDUFA6, NDUFA7, NDUFA8, NDUFA9, NDUFAB1, NDUFAF1, NDUFAF2, NDUFAF3, NDUFAF4, NDUFAF5, NDUFAF6, NDUFB1, NDUFB10, NDUFB11, NDUFB2, NDUFB3, NDUFB4, NDUFB5, NDUFB6, NDUFB7, NDUFB8, NDUFB9, NDUFC1, NDUFC2, NDUFS1, NDUFS3, NDUFS4, NDUFS5, NDUFS6, NDUFS7, NDUFS8, NDUFV1, NDUFV2, NDUFV3, TIMMDC1, TMEM126B, TMEM186.
NDUFAF7 is functionally linked, without direction, to [same complex] NDUFS2.